Organism: Arabidopsis thaliana
Source: ATRM (Arabidopsis Transcriptional Regulatory Map)

Repressed targets (1):
- ZFP8 (AT2G41940), zinc finger protein 8: PMID 17704233

Regulon: RGL1 regulon
Regulator gene: AT1G66350, RGA-like 1
